A KEGG ortholog group

[Reactions catalysed]
S-Adenosyl-L-methionine + Ecgonone <=> S-Adenosyl-L-homocysteine + Ecgonone methyl ester (R13502)

[Pathways]
Tropane, piperidine and pyridine alkaloid biosynthesis (map00960)
Metabolic pathways (map01100)
Biosynthesis of secondary metabolites (map01110)

[Functional classification]
Enzymes > 2. Transferases > 2.1  Transferring one-carbon groups > 2.1.1  Methyltransferases > 2.1.1.403  this ortholog

The ortholog described above: methylecgonone synthase
KEGG ortholog K28316
Symbol: MT4
EC: 2.1.1.403

[References]
Wang YJ et al. Discovery and Engineering of the Cocaine Biosynthetic Pathway. J Am Chem Soc 144:22000-22007 (2022) PMID:36376019
